Pathway: glycogen biosynthesis
Organism: Petrotoga mobilis (strain DSM 10674 / SJ95)

Class: Glycan biosynthesis

Member: Glycogen synthase, gene glgA (Pmob_1105), UniProt A9BG68, EC 2.4.1.21
  [(1->4)-alpha-D-glucosyl](n) + ADP-alpha-D-glucose = [(1->4)-alpha-D-glucosyl](n+1) + ADP + H(+) [RHEA:18189]
  Evidence for the pathway: by sequence model
